zinc chromate (part 3 of 6)
Homo sapiens, Comparative Toxicogenomics Database, MeSH C023616

- [zinc chromate results in increased abundance of chromium hexavalent ion] which results in decreased expression of H2AX mRNA (PMID 38479592)
- [zinc chromate results in increased abundance of chromium hexavalent ion] which results in decreased expression of H2AZ1 mRNA (PMID 38479592)
- [zinc chromate results in increased abundance of chromium hexavalent ion] which results in increased expression of H2BC21 mRNA (PMID 38479592)
- [zinc chromate results in increased abundance of chromium hexavalent ion] which results in decreased expression of H6PD mRNA (PMID 38479592)
- [zinc chromate results in increased abundance of chromium hexavalent ion] which results in increased expression of HAGHL mRNA (PMID 38479592)
- [zinc chromate results in increased abundance of chromium hexavalent ion] which results in increased expression of HAPSTR1 mRNA (PMID 38479592)
- [zinc chromate results in increased abundance of chromium hexavalent ion] which results in decreased expression of HASPIN mRNA (PMID 38479592)
- [zinc chromate results in increased abundance of chromium hexavalent ion] which results in decreased expression of HAUS5 mRNA (PMID 38479592)
- [zinc chromate results in increased abundance of chromium hexavalent ion] which results in decreased expression of HAUS8 mRNA (PMID 38479592)
- [zinc chromate results in increased abundance of chromium hexavalent ion] which results in increased expression of HECA mRNA (PMID 38479592)
- [zinc chromate results in increased abundance of chromium hexavalent ion] which results in decreased expression of HEMK1 mRNA (PMID 38479592)
- [zinc chromate results in increased abundance of chromium hexavalent ion] which results in decreased expression of HES4 mRNA (PMID 38479592)
- [zinc chromate results in increased abundance of chromium hexavalent ion] which results in increased expression of HINT3 mRNA (PMID 38479592)
- [zinc chromate results in increased abundance of chromium hexavalent ion] which results in decreased expression of HJURP mRNA (PMID 38479592)
- [zinc chromate results in increased abundance of chromium hexavalent ion] which results in decreased expression of HLA-DPB1 mRNA (PMID 38479592)
- [zinc chromate results in increased abundance of chromium hexavalent ion] which results in decreased expression of HMBS mRNA (PMID 38479592)
- [zinc chromate results in increased abundance of chromium hexavalent ion] which results in decreased expression of HMGB1 mRNA (PMID 38479592)
- [zinc chromate results in increased abundance of chromium hexavalent ion] which results in decreased expression of HMGB2 mRNA (PMID 38479592)
- [zinc chromate results in increased abundance of chromium hexavalent ion] which results in decreased expression of HMGN2 mRNA (PMID 38479592)
- [zinc chromate results in increased abundance of chromium hexavalent ion] which results in increased expression of HMGN5 mRNA (PMID 38479592)
- [zinc chromate results in increased abundance of chromium hexavalent ion] which results in decreased expression of HMMR mRNA (PMID 38479592)
- [zinc chromate results in increased abundance of chromium hexavalent ion] which results in increased expression of HMOX1 mRNA (PMID 38479592)
- [zinc chromate results in increased abundance of chromium hexavalent ion] which results in decreased expression of HNRNPA0 mRNA (PMID 38479592)
- [zinc chromate results in increased abundance of chromium hexavalent ion] which results in decreased expression of HNRNPAB mRNA (PMID 38479592)
- [zinc chromate results in increased abundance of chromium hexavalent ion] which results in decreased expression of HNRNPD mRNA (PMID 38479592)
- [zinc chromate results in increased abundance of chromium hexavalent ion] which results in increased expression of HPX mRNA (PMID 38479592)
- [zinc chromate results in increased abundance of chromium hexavalent ion] which results in increased expression of HS1BP3 mRNA (PMID 38479592)
- [zinc chromate results in increased abundance of chromium hexavalent ion] which results in decreased expression of HS3ST3A1 mRNA (PMID 38479592)
- [zinc chromate results in increased abundance of chromium hexavalent ion] which results in increased expression of HSD17B2 mRNA (PMID 38479592)
- [zinc chromate results in increased abundance of chromium hexavalent ion] which results in decreased expression of HSD17B8 mRNA (PMID 38479592)
- [zinc chromate results in increased abundance of chromium hexavalent ion] which results in decreased expression of HSPA5 mRNA (PMID 38479592)
- [zinc chromate results in increased abundance of chromium hexavalent ion] which results in decreased expression of HSPB1 mRNA (PMID 38479592)
- [zinc chromate results in increased abundance of chromium hexavalent ion] which results in increased expression of HSPB8 mRNA (PMID 38479592)
- [zinc chromate results in increased abundance of chromium hexavalent ion] which results in increased expression of HTRA1 mRNA (PMID 38479592)
- [zinc chromate results in increased abundance of chromium hexavalent ion] which results in decreased expression of IDH2 mRNA (PMID 38479592)
- [zinc chromate results in increased abundance of chromium hexavalent ion] which results in decreased expression of IFI6 mRNA (PMID 38479592)
- [zinc chromate results in increased abundance of chromium hexavalent ion] which results in increased expression of IFNGR1 mRNA (PMID 38479592)
- [zinc chromate results in increased abundance of chromium hexavalent ion] which results in decreased expression of IFT22 mRNA (PMID 38479592)
- [zinc chromate results in increased abundance of chromium hexavalent ion] which results in increased expression of IGF2 mRNA (PMID 38479592)
- [zinc chromate results in increased abundance of chromium hexavalent ion] which results in decreased expression of IGFBP3 mRNA (PMID 38479592)
- [zinc chromate results in increased abundance of chromium hexavalent ion] which results in increased expression of IGFBP4 mRNA (PMID 38479592)
- [zinc chromate results in increased abundance of chromium hexavalent ion] which results in increased expression of IL1B mRNA (PMID 38479592)
- [zinc chromate results in increased abundance of chromium hexavalent ion] which results in decreased expression of IL24 mRNA (PMID 38479592)
- [zinc chromate results in increased abundance of chromium hexavalent ion] which results in increased expression of IL6 mRNA (PMID 38479592)
- [zinc chromate results in increased abundance of chromium hexavalent ion] which results in decreased expression of INCENP mRNA (PMID 38479592)
- [zinc chromate results in increased abundance of chromium hexavalent ion] which results in decreased expression of INTS3 mRNA (PMID 38479592)
- [zinc chromate results in increased abundance of chromium hexavalent ion] which results in decreased expression of IQGAP3 mRNA (PMID 38479592)
- [zinc chromate results in increased abundance of chromium hexavalent ion] which results in decreased expression of IQSEC1 mRNA (PMID 38479592)
- [zinc chromate results in increased abundance of chromium hexavalent ion] which results in increased expression of IRAK2 mRNA (PMID 38479592)
- [zinc chromate results in increased abundance of chromium hexavalent ion] which results in decreased expression of ISG15 mRNA (PMID 38479592)
- [zinc chromate results in increased abundance of chromium hexavalent ion] which results in increased expression of ITGA2 mRNA (PMID 38479592)
- [zinc chromate results in increased abundance of chromium hexavalent ion] which results in decreased expression of ITPR3 mRNA (PMID 38479592)
- [zinc chromate results in increased abundance of chromium hexavalent ion] which results in decreased expression of ITPRIPL1 mRNA (PMID 38479592)
- [zinc chromate results in increased abundance of chromium hexavalent ion] which results in decreased expression of JMJD4 mRNA (PMID 38479592)
- [zinc chromate results in increased abundance of chromium hexavalent ion] which results in increased expression of JMY mRNA (PMID 38479592)
- [zinc chromate results in increased abundance of chromium hexavalent ion] which results in decreased expression of JPH2 mRNA (PMID 38479592)
- [zinc chromate results in increased abundance of chromium hexavalent ion] which results in increased expression of KHDC4 mRNA (PMID 38479592)
- [zinc chromate results in increased abundance of chromium hexavalent ion] which results in decreased expression of KHK mRNA (PMID 38479592)
- [zinc chromate results in increased abundance of chromium hexavalent ion] which results in decreased expression of KIF11 mRNA (PMID 38479592)
- [zinc chromate results in increased abundance of chromium hexavalent ion] which results in decreased expression of KIF14 mRNA (PMID 38479592)
- [zinc chromate results in increased abundance of chromium hexavalent ion] which results in decreased expression of KIF18B mRNA (PMID 38479592)
- [zinc chromate results in increased abundance of chromium hexavalent ion] which results in increased expression of KIF1B mRNA (PMID 35101437)
- [zinc chromate results in increased abundance of chromium hexavalent ion] which results in decreased expression of KIF20B mRNA (PMID 38479592)
- [zinc chromate results in increased abundance of chromium hexavalent ion] which results in decreased expression of KIF22 mRNA (PMID 38479592)
- [zinc chromate results in increased abundance of chromium hexavalent ion] which results in decreased expression of KIF2C mRNA (PMID 38479592)
- [zinc chromate results in increased abundance of chromium hexavalent ion] which results in decreased expression of KIF4A mRNA (PMID 38479592)
- [zinc chromate results in increased abundance of chromium hexavalent ion] which results in decreased expression of KIFC1 mRNA (PMID 38479592)
- [zinc chromate results in increased abundance of chromium hexavalent ion] which results in decreased expression of KIRREL3 mRNA (PMID 38479592)
- [zinc chromate results in increased abundance of chromium hexavalent ion] which results in increased expression of KITLG mRNA (PMID 38479592)
- [zinc chromate results in increased abundance of chromium hexavalent ion] which results in decreased expression of KLF2 mRNA (PMID 38479592)
- [zinc chromate results in increased abundance of chromium hexavalent ion] which results in increased expression of KLF9 mRNA (PMID 38479592)
- [zinc chromate results in increased abundance of chromium hexavalent ion] which results in decreased expression of KLHL29 mRNA (PMID 38479592)
- [zinc chromate results in increased abundance of chromium hexavalent ion] which results in decreased expression of KNSTRN mRNA (PMID 38479592)
- [zinc chromate results in increased abundance of chromium hexavalent ion] which results in decreased expression of KPNA2 mRNA (PMID 38479592)
- [zinc chromate results in increased abundance of chromium hexavalent ion] which results in decreased expression of KRT34 mRNA (PMID 38479592)
- [zinc chromate results in increased abundance of chromium hexavalent ion] which results in decreased expression of KRT81 mRNA (PMID 38479592)
- [zinc chromate results in increased abundance of chromium hexavalent ion] which results in decreased expression of KRT83 mRNA (PMID 38479592)
- [zinc chromate results in increased abundance of chromium hexavalent ion] which results in decreased expression of KRTAP2-3 mRNA (PMID 38479592)
- [zinc chromate results in increased abundance of chromium hexavalent ion] which results in increased expression of KYNU mRNA (PMID 38479592)
- [zinc chromate results in increased abundance of chromium hexavalent ion] which results in increased expression of LAPTM5 mRNA (PMID 38479592)
- [zinc chromate results in increased abundance of chromium hexavalent ion] which results in decreased expression of LIG1 mRNA (PMID 38479592)
- [zinc chromate results in increased abundance of chromium hexavalent ion] which results in increased expression of LIG4 mRNA (PMID 38479592)
- [zinc chromate results in increased abundance of chromium hexavalent ion] which results in decreased expression of LIMK1 mRNA (PMID 38479592)
- [zinc chromate results in increased abundance of chromium hexavalent ion] which results in decreased expression of LIMS2 mRNA (PMID 38479592)
- [zinc chromate results in increased abundance of chromium hexavalent ion] which results in increased expression of LINC02585 mRNA (PMID 38479592)
- [zinc chromate results in increased abundance of chromium hexavalent ion] which results in increased expression of LINC-PINT mRNA (PMID 38479592)
- [zinc chromate results in increased abundance of chromium hexavalent ion] which results in decreased expression of LMNB1 mRNA (PMID 38479592)
- [zinc chromate results in increased abundance of chromium hexavalent ion] which results in decreased expression of LMNB2 mRNA (PMID 38479592)
- [zinc chromate results in increased abundance of chromium hexavalent ion] which results in decreased expression of LMO4 mRNA (PMID 38479592)
- [zinc chromate results in increased abundance of chromium hexavalent ion] which results in decreased expression of LMOD1 mRNA (PMID 38479592)
- [zinc chromate results in increased abundance of chromium hexavalent ion] which results in decreased expression of LOXL4 mRNA (PMID 38479592)
- [zinc chromate results in increased abundance of chromium hexavalent ion] which results in increased expression of LRATD1 mRNA (PMID 38479592)
- [zinc chromate results in increased abundance of chromium hexavalent ion] which results in increased expression of LRIG3 mRNA (PMID 38479592)
- [zinc chromate results in increased abundance of chromium hexavalent ion] which results in decreased expression of LRRC20 mRNA (PMID 38479592)
- [zinc chromate results in increased abundance of chromium hexavalent ion] which results in decreased expression of LRRC28 mRNA (PMID 38479592)
- [zinc chromate results in increased abundance of chromium hexavalent ion] which results in increased expression of LRRC32 mRNA (PMID 38479592)
- [zinc chromate results in increased abundance of chromium hexavalent ion] which results in decreased expression of LSM2 mRNA (PMID 38479592)
- [zinc chromate results in increased abundance of chromium hexavalent ion] which results in decreased expression of LSR mRNA (PMID 38479592)
- [zinc chromate results in increased abundance of chromium hexavalent ion] which results in decreased expression of LSS mRNA (PMID 38479592)
- [zinc chromate results in increased abundance of chromium hexavalent ion] which results in increased expression of LUM mRNA (PMID 38479592)
- [zinc chromate results in increased abundance of chromium hexavalent ion] which results in increased expression of LY96 mRNA (PMID 38479592)
- [zinc chromate results in increased abundance of chromium hexavalent ion] which results in decreased expression of MAD1L1 mRNA (PMID 38479592)
- [zinc chromate results in increased abundance of chromium hexavalent ion] which results in decreased expression of MAD2L2 mRNA (PMID 38479592)
- [zinc chromate results in increased abundance of chromium hexavalent ion] which results in decreased expression of MAGI2 mRNA (PMID 38479592)
- [zinc chromate results in increased abundance of chromium hexavalent ion] which results in increased expression of MASP1 mRNA (PMID 38479592)
- [zinc chromate results in increased abundance of chromium hexavalent ion] which results in decreased expression of MAVS mRNA (PMID 38479592)
- [zinc chromate results in increased abundance of chromium hexavalent ion] which results in decreased expression of MBD3 mRNA (PMID 38479592)
- [zinc chromate results in increased abundance of chromium hexavalent ion] which results in increased expression of MBNL2 mRNA (PMID 38479592)
- [zinc chromate results in increased abundance of chromium hexavalent ion] which results in decreased expression of MBOAT1 mRNA (PMID 38479592)
- [zinc chromate results in increased abundance of chromium hexavalent ion] which results in decreased expression of MCM10 mRNA (PMID 38479592)
- [zinc chromate results in increased abundance of chromium hexavalent ion] which results in decreased expression of MCM2 mRNA (PMID 38479592)
- [zinc chromate results in increased abundance of chromium hexavalent ion] which results in decreased expression of MCM3 mRNA (PMID 38479592)
- [zinc chromate results in increased abundance of chromium hexavalent ion] which results in decreased expression of MCM4 mRNA (PMID 38479592)
- [zinc chromate results in increased abundance of chromium hexavalent ion] which results in decreased expression of MCM5 mRNA (PMID 38479592)
- [zinc chromate results in increased abundance of chromium hexavalent ion] which results in decreased expression of MCM6 mRNA (PMID 38479592)
- [zinc chromate results in increased abundance of chromium hexavalent ion] which results in decreased expression of MCM7 mRNA (PMID 38479592)
- [zinc chromate results in increased abundance of chromium hexavalent ion] which results in decreased expression of MCM8 mRNA (PMID 38479592)
- [zinc chromate results in increased abundance of chromium hexavalent ion] which results in decreased expression of MELK mRNA (PMID 38479592)
- [zinc chromate results in increased abundance of chromium hexavalent ion] which results in decreased expression of MEX3D mRNA (PMID 38479592)
- [zinc chromate results in increased abundance of chromium hexavalent ion] which results in decreased expression of MGMT mRNA (PMID 38479592)
- [zinc chromate results in increased abundance of chromium hexavalent ion] which results in decreased expression of MICALL1 mRNA (PMID 38479592)
- [zinc chromate results in increased abundance of chromium hexavalent ion] which results in decreased expression of MIR1231 mRNA (PMID 35101437)
- [zinc chromate results in increased abundance of chromium hexavalent ion] which affects the expression of MIR1243 mRNA (PMID 35101437)
- [zinc chromate results in increased abundance of chromium hexavalent ion] which results in decreased expression of MIR1252 mRNA (PMID 35101437)
- [zinc chromate results in increased abundance of chromium hexavalent ion] which results in decreased expression of MIR1261 mRNA (PMID 35101437)
- [zinc chromate results in increased abundance of chromium hexavalent ion] which results in decreased expression of MIR1266 mRNA (PMID 35101437)
- [zinc chromate results in increased abundance of chromium hexavalent ion] which results in decreased expression of MIR1268A mRNA (PMID 35101437)
- [zinc chromate results in increased abundance of chromium hexavalent ion] which results in increased expression of MIR1275 mRNA (PMID 35101437)
- [zinc chromate results in increased abundance of chromium hexavalent ion] which results in decreased expression of MIR1276 mRNA (PMID 35101437)
- [zinc chromate results in increased abundance of chromium hexavalent ion] which results in decreased expression of MIR1281 mRNA (PMID 35101437)
- [zinc chromate results in increased abundance of chromium hexavalent ion] which results in decreased expression of MIR1283-1 mRNA (PMID 35101437)
- [zinc chromate results in increased abundance of chromium hexavalent ion] which results in decreased expression of MIR1285-1 mRNA (PMID 35101437)
- [zinc chromate results in increased abundance of chromium hexavalent ion] which results in decreased expression of MIR1285-2 mRNA (PMID 35101437)
- [zinc chromate results in increased abundance of chromium hexavalent ion] which affects the expression of MIR1288 mRNA (PMID 35101437)
- [zinc chromate results in increased abundance of chromium hexavalent ion] which results in decreased expression of MIR129-1 mRNA (PMID 35101437)
- [zinc chromate results in increased abundance of chromium hexavalent ion] which results in decreased expression of MIR129-2 mRNA (PMID 35101437)
- [zinc chromate results in increased abundance of chromium hexavalent ion] which results in decreased expression of MIR1293 mRNA (PMID 35101437)
- [zinc chromate results in increased abundance of chromium hexavalent ion] which results in decreased expression of MIR1305 mRNA (PMID 35101437)
- [zinc chromate results in increased abundance of chromium hexavalent ion] which results in decreased expression of MIR135B mRNA (PMID 35101437)
- [zinc chromate results in increased abundance of chromium hexavalent ion] which results in increased expression of MIR141 mRNA (PMID 35101437)
- [zinc chromate results in increased abundance of chromium hexavalent ion] which results in decreased expression of MIR153-2 mRNA (PMID 35101437)
- [zinc chromate results in increased abundance of chromium hexavalent ion] which results in decreased expression of MIR1538 mRNA (PMID 35101437)
- [zinc chromate results in increased abundance of chromium hexavalent ion] which results in decreased expression of MIR184 mRNA (PMID 35101437)
- [zinc chromate results in increased abundance of chromium hexavalent ion] which results in increased expression of MIR190B mRNA (PMID 35101437)
- [zinc chromate results in increased abundance of chromium hexavalent ion] which results in decreased expression of MIR1910 mRNA (PMID 35101437)
- [zinc chromate results in increased abundance of chromium hexavalent ion] which results in increased expression of MIR1913 mRNA (PMID 35101437)
- [zinc chromate results in increased abundance of chromium hexavalent ion] which results in increased expression of MIR194-1 mRNA (PMID 35101437)
- [zinc chromate results in increased abundance of chromium hexavalent ion] which results in increased expression of MIR194-2 mRNA (PMID 35101437)
- [zinc chromate results in increased abundance of chromium hexavalent ion] which results in increased expression of MIR195 mRNA (PMID 35101437)
- [zinc chromate results in increased abundance of chromium hexavalent ion] which results in increased expression of MIR200A mRNA (PMID 35101437)
- [zinc chromate results in increased abundance of chromium hexavalent ion] which results in increased expression of MIR200B mRNA (PMID 35101437)
- [zinc chromate results in increased abundance of chromium hexavalent ion] which results in increased expression of MIR200C mRNA (PMID 35101437)
- [zinc chromate results in increased abundance of chromium hexavalent ion] which results in increased expression of MIR210 mRNA (PMID 35101437)
- [zinc chromate results in increased abundance of chromium hexavalent ion] which results in increased expression of MIR211 mRNA (PMID 35101437)
- [zinc chromate results in increased abundance of chromium hexavalent ion] which results in increased expression of MIR215 mRNA (PMID 35101437)
- [zinc chromate results in increased abundance of chromium hexavalent ion] which results in increased expression of MIR216B mRNA (PMID 35101437)
- [zinc chromate results in increased abundance of chromium hexavalent ion] which results in decreased expression of MIR218-2 mRNA (PMID 35101437)
- [zinc chromate results in increased abundance of chromium hexavalent ion] which results in decreased expression of MIR2278 mRNA (PMID 35101437)
- [zinc chromate results in increased abundance of chromium hexavalent ion] which results in increased expression of MIR2681 mRNA (PMID 35101437)
- [zinc chromate results in increased abundance of chromium hexavalent ion] which results in increased expression of MIR302D mRNA (PMID 35101437)
- [zinc chromate results in increased abundance of chromium hexavalent ion] which results in increased expression of MIR3118-1 mRNA (PMID 35101437)
- [zinc chromate results in increased abundance of chromium hexavalent ion] which results in increased expression of MIR3118-2 mRNA (PMID 35101437)
- [zinc chromate results in increased abundance of chromium hexavalent ion] which results in increased expression of MIR3118-3 mRNA (PMID 35101437)
- [zinc chromate results in increased abundance of chromium hexavalent ion] which results in increased expression of MIR3118-4 mRNA (PMID 35101437)
- [zinc chromate results in increased abundance of chromium hexavalent ion] which affects the expression of MIR3125 mRNA (PMID 35101437)
- [zinc chromate results in increased abundance of chromium hexavalent ion] which results in decreased expression of MIR3129 mRNA (PMID 35101437)
- [zinc chromate results in increased abundance of chromium hexavalent ion] which results in decreased expression of MIR3133 mRNA (PMID 35101437)
- [zinc chromate results in increased abundance of chromium hexavalent ion] which affects the expression of MIR3135A mRNA (PMID 35101437)
- [zinc chromate results in increased abundance of chromium hexavalent ion] which results in decreased expression of MIR3139 mRNA (PMID 35101437)
- [zinc chromate results in increased abundance of chromium hexavalent ion] which affects the expression of MIR3142 mRNA (PMID 35101437)
- [zinc chromate results in increased abundance of chromium hexavalent ion] which results in decreased expression of MIR3157 mRNA (PMID 35101437)
- [zinc chromate results in increased abundance of chromium hexavalent ion] which results in decreased expression of MIR3174 mRNA (PMID 35101437)
- [zinc chromate results in increased abundance of chromium hexavalent ion] which results in decreased expression of MIR3187 mRNA (PMID 35101437)
- [zinc chromate results in increased abundance of chromium hexavalent ion] which affects the expression of MIR3193 mRNA (PMID 35101437)
- [zinc chromate results in increased abundance of chromium hexavalent ion] which results in increased expression of MIR3195 mRNA (PMID 35101437)
- [zinc chromate results in increased abundance of chromium hexavalent ion] which results in decreased expression of MIR3614 mRNA (PMID 35101437)
- [zinc chromate results in increased abundance of chromium hexavalent ion] which results in decreased expression of MIR3616 mRNA (PMID 35101437)
- [zinc chromate results in increased abundance of chromium hexavalent ion] which results in increased expression of MIR3655 mRNA (PMID 35101437)
- [zinc chromate results in increased abundance of chromium hexavalent ion] which affects the expression of MIR3657 mRNA (PMID 35101437)
- [zinc chromate results in increased abundance of chromium hexavalent ion] which results in decreased expression of MIR365B mRNA (PMID 35101437)
- [zinc chromate results in increased abundance of chromium hexavalent ion] which results in decreased expression of MIR3662 mRNA (PMID 35101437)
- [zinc chromate results in increased abundance of chromium hexavalent ion] which results in increased expression of MIR3665 mRNA (PMID 35101437)
- [zinc chromate results in increased abundance of chromium hexavalent ion] which results in decreased expression of MIR3672 mRNA (PMID 35101437)
- [zinc chromate results in increased abundance of chromium hexavalent ion] which results in increased expression of MIR3689F mRNA (PMID 35101437)
- [zinc chromate results in increased abundance of chromium hexavalent ion] which results in increased expression of MIR375 mRNA (PMID 35101437)
- [zinc chromate results in increased abundance of chromium hexavalent ion] which results in decreased expression of MIR3916 mRNA (PMID 35101437)
